EMC5 (SGD:S000001289)
Organism: Saccharomyces cerevisiae S288C
Type: Gene Ontology causal activity model

Annotated activities:
- EMC5 acts in protein folding in endoplasmic reticulum [PMID 19325107]
Other statements:
- EMC5 (located in endoplasmic reticulum) [PMID 26928762]
- EMC5 (part of EMC complex) [PMID 19325107]